Klrk1: innate immunity interactions
Curated in InnateDB. Organism: Mus musculus.

- Complex of 3 interactors (physical association). anti bait coimmunoprecipitation, PMID 17952078
- Complex of 3 interactors (physical association). anti bait coimmunoprecipitation, PMID 17952078; anti bait coimmunoprecipitation, T cell, PMID 12426565; affinity chromatography technology, PMID 12426564; anti bait coimmunoprecipitation, B cell, B-cell lymphoma cell, PMID 22689578; affinity chromatography technology, PMID 12426565
- Complex of 4 interactors (physical association). anti bait coimmunoprecipitation, natural killer cell, PMID 12426565
- Fyn interacts with Klrk1 (physical association). coimmunoprecipitation, natural killer cell, spleen, PMID 24036998
- Stat4 interacts with Klrk1 (transcriptional regulation; Klrk1 dna). chromatin immunoprecipitation array, CD4-positive helper T cell, PMID 19710469
- Tyrobp interacts with Klrk1 (physical association). affinity chromatography technology, PMID 12426564; anti bait coimmunoprecipitation, B cell, B-cell lymphoma cell, PMID 22689578; affinity chromatography technology, PMID 12426565